Pathway: riboflavin biosynthesis
Organism: Yersinia pseudotuberculosis serotype I (strain IP32953)

Class: Cofactor biosynthesis

Sub-pathway: 2-hydroxy-3-oxobutyl phosphate from D-ribulose 5-phosphate
Step 1 of 1: 3,4-dihydroxy-2-butanone 4-phosphate synthase, gene ribB (YPTB3404), UniProt Q665V6, EC 4.1.99.12
  D-ribulose 5-phosphate = (2S)-2-hydroxy-3-oxobutyl phosphate + formate + H(+) [RHEA:18457]
  Cofactors: Mg(2+), Mn(2+)
  Function: Catalyzes the conversion of D-ribulose 5-phosphate to formate and 3,4-dihydroxy-2-butanone 4-phosphate.
  Evidence for the pathway: by sequence model

Sub-pathway: 5-amino-6-(D-ribitylamino)uracil from GTP
Step 1 of 4: GTP cyclohydrolase-2, gene ribA (YPTB2144), UniProt Q66AI6, EC 3.5.4.25
  GTP + 4 H2O = 2,5-diamino-6-hydroxy-4-(5-phosphoribosylamino)-pyrimidine + formate + 2 phosphate + 3 H(+) [RHEA:23704]
  Cofactors: Zn(2+)
  Evidence for the pathway: by sequence model

Sub-pathway: riboflavin from 2-hydroxy-3-oxobutyl phosphate and 5-amino-6-(D-ribitylamino)uracil
Step 1 of 2: 6,7-dimethyl-8-ribityllumazine synthase, gene ribH (YPTB0935), UniProt Q66DV8, EC 2.5.1.78
  (2S)-2-hydroxy-3-oxobutyl phosphate + 5-amino-6-(D-ribitylamino)uracil = 6,7-dimethyl-8-(1-D-ribityl)lumazine + phosphate + 2 H2O + H(+) [RHEA:26152]
  Function: Catalyzes the formation of 6,7-dimethyl-8-ribityllumazine by condensation of 5-amino-6-(D-ribitylamino)uracil with 3,4-dihydroxy-2-butanone 4-phosphate. This is the penultimate step in the biosynthesis of riboflavin.
  Evidence for the pathway: by sequence model
